MNXR177372: RXN-9010.c

Reaction: Vitamin B12r (MNXM1104738) + (S)-2-hydroxypropylphosphonate (MNXM732953) = 2-hydroxyethylphosphonate (MNXM2067) + Methylcobalamin (MNXM727391)
Not balanced or not checked.
Compounds:
- Vitamin B12r (MNXM1104738; seedM:cpd00423), C62H87CoN13O14P, charge -1, SMILES CC1=C(C)C=C2C(=C1)N1C=[N+]2[C@H]2O[C@H](CO)[C@@H](OP(=O)([O-])O[C@H](C)CNC(=O)CC[C@@]3(C)C4=C(C)C5=[N+]6C(=CC7=C(CCC(N)=O)[C@](C)(CC(N)=O)C8=C(C)C9=[N+]%10[C@@](C)([C@@H]([C@@H]3CC(N)=O)N4[Co-3]16%10N78)[C@@](C)(CC(N)=O)[C@@H]9CCC(N)=O)C(C)(C)[C@@H]5CCC(N)=O)[C@H]2O
- (S)-2-hydroxypropylphosphonate (MNXM732953; chebi:62246), C3H8O4P, charge -1, SMILES C[C@H](O)CP(=O)([O-])O
- 2-hydroxyethylphosphonate (MNXM2067; chebi:60991), C2H6O4P, charge -1, SMILES O=P([O-])(O)CCO
- Methylcobalamin (MNXM727391; seedM:cpd12878), C63H90CoN13O14P, charge -1, SMILES CC1=C(C)C=C2C(=C1)N1C=[N+]2[C@H]2O[C@H](CO)[C@@H](OP(=O)([O-])O[C@H](C)CNC(=O)CC[C@@]3(C)C4=C(C)C5=[N+]6C(=CC7=C(CCC(N)=O)[C@](C)(CC(N)=O)C8=C(C)C9=[N+]%10[C@@](C)([C@@H]([C@@H]3CC(N)=O)N4[Co-3]16%10(C)N78)[C@@](C)(CC(N)=O)[C@@H]9CCC(N)=O)C(C)(C)[C@@H]5CCC(N)=O)[C@H]2O

The same reaction in each source database:
- ModelSEED rxn25301 (RXN-9010.c): 2-Hydroxyethylphosphonate + Methylcobalamin = H+ + Vitamin B12r + 2-Hydroxypropylphosphonate
